Reaction catalysed:
- norcoclaurine + S-adenosyl-L-methionine = coclaurine + S-adenosyl-L-homocysteine + H(+)
Rhea reactions: norcoclaurine + S-adenosyl-L-methionine = coclaurine + S-adenosyl-L-homocysteine + H(+) (RHEA:19941); (S)-norcoclaurine + S-adenosyl-L-methionine = (S)-coclaurine + S-adenosyl-L-homocysteine + H(+) (RHEA:31907)
Pathways recorded on its proteins:
- Alkaloid biosynthesis; (S)-reticuline biosynthesis; (S)-reticuline from (S)-norcoclaurine (2)
- Alkaloid biosynthesis (2)

Swiss-Prot proteins (5 in 4 organisms):
- Carapichea ipecacuanha (Ipecac) (Callicocca ipecacuanha): OMT1 (D3KY98), OMT2 (D3KY99)
- Coptis japonica (Japanese goldthread): Q9LEL6
- Papaver somniferum (Opium poppy): 6OMT (Q6WUC1)
- Thalictrum flavum subsp. glaucum (Yellow meadow rue): Q5C9L7

This is EC 2.1.1.128, (RS)-norcoclaurine 6-O-methyltransferase.
Class: Transferases (EC 2.-.-.-) > Transferring one-carbon groups (EC 2.1.-.-) > Methyltransferases (EC 2.1.1.-)
Comments:
- The enzyme will also catalyze the 6-O-methylation of (RS)-norlaudanosoline to form 6-O-methyl-norlaudanosoline, but this alkaloid has not been found to occur in plants.
